MNXR157022: Exchange of PheLysPro

Reaction: Phenylalanyl-Lysyl-Proline (MNXM744838) [side 1] = Phenylalanyl-Lysyl-Proline (MNXM744838) [side 2]
Mass and charge balanced. Transport between compartments.

The same reaction in each source database:
- BiGG EX_phelyspro_e (Exchange of PheLysPro): Phenylalanyl-Lysyl-Proline [model boundary] = Phenylalanyl-Lysyl-Proline [extracellular]
